Pcdhac2 (MGI:MGI:1891443)
Organism: Mus musculus
Type: Gene Ontology causal activity model

Annotated activities:
- Pcdhac2 acts causally upstream of or within serotonergic neuron axon guidance (occurs in cellular_component; occurs in hippocampus) [PMID 29162883]
- Pcdhac2 acts causally upstream of or within serotonergic neuron axon guidance (occurs in cellular_component; occurs in main olfactory bulb layer) [PMID 29162883]
- Pcdhac2 has no recorded molecular function [GO_REF:0000015]